Curated chemical-gene interactions, Comparative Toxicogenomics Database
Organism: organism not stated

The compound results in decreased activity of protein:
- KCNN2 (PMID 9287325)

Effects on cell and tissue processes:
- the compound results in increased negative regulation of potassium ion transmembrane transporter activity (PMID 32717242)
- [the compound results in increased negative regulation of potassium ion transmembrane transporter activity] which results in decreased small conductance calcium-activated potassium channel activity (PMID 32717242)
- the compound inhibits the reaction [INS protein results in increased vasodilation], in Mesenteric Arteries (PMID 10572393)

Compound: Apamin (MeSH D001030)
